# Ectosomes
Organism: Homo sapiens
Source: Vesiclepedia, vesicle

Members (1452):
2, A1BG, A2M, AARS1, ABCC1, ABCC2, ABCC4, ABCE1, ABHD14B, ABI1, ABI2, ABRACL, ACAT1, ACAT2, ACE, ACLY, ACO1, ACOT7, ACP1, ACSL4, ACTA1, ACTA2, ACTB, ACTBL2, ACTN1, ACTN4, ACTR1A, ACTR2, ACTR3, ACTR3B, ADAM10, ADAM15, ADGRE2, ADGRE5, ADGRG1, ADH1A, ADH5, ADK, ADSL, AFAP1L2, AFDN, AGRN, AGT, AHCY, AHCYL1, AHNAK, AHSA1, AIDA, AK1, AK2
AKR1B10, AKR1C1, AKR1C2, AKR7A2, ALB, ALDH16A1, ALDH1A2, ALDH1A3, ALDH3B1, ALDH7A1, ALDH9A1, ALDOA, ALDOC, ALG13, ALPL, ALPP, ANK1, ANLN, ANO1, ANO6, ANP32A, ANP32B, ANPEP, ANXA1, ANXA11, ANXA2, ANXA3, ANXA4, ANXA5, ANXA6, ANXA7, AOX1, AP1B1, AP2A1, AP2A2, AP2B1, AP2M1, APCDD1, APCS, APEH, APH1A, APMAP, APOA1, APOA2, APOB, APOC1, APOC4, APOE, APOH, APP
APRT, AQP1, ARF1, ARF3, ARF4, ARF5, ARF6, ARHGAP18, ARHGDIA, ARHGDIB, ARL2, ARL6IP5, ARPC1A, ARPC1B, ARPC2, ARPC3, ARPC4, ARPC5, ARPC5L, ARRDC1, ASNS, ASS1, ATIC, ATP11C, ATP13A4, ATP1A1, ATP1A2, ATP1A3, ATP1B1, ATP1B3, ATP2B1, ATP2B3, ATP2B4, ATP5F1A, ATP5F1B, ATP6V0C, ATP6V0D1, ATP6V1A, ATP6V1B2, ATP6V1D, ATP6V1E1, ATP6V1F, ATP6V1G1, AURKB, AXL, B2M, BAG5, BAIAP2, BAIAP2L1, BANF1
BASP1, BAX, BCAM, BCAP31, BCCIP, BLVRA, BROX, BSG, BST1, BST2, BTF3, C11orf54, C1QC, C3, C4A, C4B, C4BPA, C5, C5AR1, C6, C7, C8G, C9, CA1, CAB39, CACNA2D1, CACYBP, CAD, CALB2, CALM1, CALM2, CALM3, CALR, CAMP, CAMSAP1, CAND1, CANX, CAP1, CAPG, CAPN1, CAPN2, CAPN7, CAPNS1, CAPZA1, CAPZA2, CAPZB, CARHSP1, CARS1, CASK, CAT
CAV1, CBR1, CBR3, CC2D1A, CCDC50, CCM2, CCT2, CCT3, CCT4, CCT5, CCT6A, CCT7, CCT8, CD101, CD109, CD14, CD151, CD2, CD247, CD276, CD28, CD2AP, CD300A, CD36, CD38, CD3D, CD3E, CD4, CD44, CD46, CD47, CD48, CD5, CD53, CD58, CD59, CD6, CD63, CD74, CD81, CD82, CD84, CD9, CD99, CDAN1, CDC42, CDC42BPB, CDCP1, CDH13, CDV3
CEACAM1, CEACAM5, CEACAM6, CEMIP2, CEP55, CFL1, CFL2, CHMP1B, CHMP2A, CHMP2B, CHMP3, CHMP4A, CHMP4B, CHMP4C, CHMP5, CHP1, CIAPIN1, CIB1, CIT, CLDN1, CLDN3, CLDN4, CLIC1, CLIC2, CLIC3, CLIC4, CLIC5, CLIC6, CLTC, CLTCL1, CLU, CMIP, CMPK1, CNDP2, CNN2, CNN3, CNNM3, CNP, COPA, COPB1, COPG1, CORO1A, CORO1B, CORO1C, CORO7, COTL1, CP, CPM, CPNE1, CPNE2
CPNE3, CRABP2, CRK, CRKL, CRP, CRYAB, CRYZ, CSE1L, CSK, CSNK1A1, CSNK1G3, CSNK2A1, CSRP1, CSTA, CSTB, CTNNA1, CTNNB1, CTNND1, CTPS1, CTSD, CTSZ, CTTN, CUL3, CUL4A, CUL5, CUTA, CYBA, CYBB, CYBRD1, CYCS, CYFIP1, CYFIP2, CYRIB, CYSTM1, DAD1, DARS1, DBI, DBN1, DBNL, DCBLD2, DCD, DCTN2, DCUN1D3, DDAH1, DDAH2, DDB1, DDOST, DDT, DDX18, DDX19A
DDX21, DDX39B, DDX3X, DDX5, DEF6, DERA, DHX9, DIAPH1, DIP2B, DLD, DLG1, DNAJA1, DNAJA2, DNAJA4, DNAJB1, DNAJB6, DNAJC5, DNM2, DOCK10, DOCK2, DOCK7, DOCK9, DOP1B, DPEP1, DPP3, DPP4, DPYSL2, DPYSL3, DSG2, DSP, DSTN, DTNB, DUT, DYNC1H1, DYNC1LI1, DYNC1LI2, DYNLL2, DYNLT1, DYSF, ECT2, EDAR, EDIL3, EEA1, EEF1A1, EEF1A2, EEF1B2, EEF1D, EEF1G, EEF2, EFHD2
EFNB1, EFR3A, EGFR, EHBP1L1, EHD1, EHD2, EHD4, EIF1AY, EIF2S1, EIF2S3, EIF3A, EIF3B, EIF3E, EIF3F, EIF3I, EIF3K, EIF3L, EIF3M, EIF4A1, EIF4B, EIF4H, EIF5, EIF5A, EIF5B, EIF6, ELAVL1, ELOB, ENG, ENO1, ENO2, ENOPH1, ENPP1, ENPP3, EPB41, EPB41L2, EPB41L3, EPB42, EPCAM, EPHA2, EPHX1, EPN1, EPRS1, EPS8, EPS8L2, ERBIN, ERH, ERO1A, ERP29, ESD, ESYT1
ETF1, EVA1B, EVL, EVPL, EWSR1, EZR, F11R, F13A1, F2, F5, FABP5, FAM3C, FAP, FARP1, FAS, FASN, FBP1, FCER1G, FCGR1A, FCGR2C, FERMT2, FERMT3, FGA, FGB, FGF19, FGG, FGR, FKBP1A, FKBP4, FLNA, FLNB, FLNC, FLOT1, FLOT2, FMNL1, FMNL2, FMNL3, FN1, FOLR1, FRK, FSCN1, FTH1, FUBP1, FUS, FYN, G3BP1, G6PD, GALM, GANAB, GAPDH
GARS1, GART, GC, GCA, GCN1, GDI1, GDI2, GFPT1, GGA1, GGCT, GGH, GGT1, GGT5, GIPC1, GJB1, GLIPR2, GLO1, GLOD4, GLRX, GLRX3, GMDS, GMFG, GMPPA, GMPS, GNA11, GNA13, GNA14, GNAI2, GNAI3, GNAQ, GNAS, GNB1, GNB2, GNB4, GNG10, GNG12, GNG2, GNG4, GNG5, GNG7, GNPDA1, GNPNAT1, GOLGA7, GORASP2, GOT1, GPC1, GPC4, GPI, GPRC5A, GPSM3
GPX1, GPX4, GRB2, GRK6, GSN, GSR, GSS, GSTM3, GSTO1, GSTP1, H1-4, H2AC4, H2AX, H2AZ2, H2BC12, H2BC13, H2BC21, H4C4, HABP2, HARS1, HAS1, HBA2, HBB, HBD, HBG1, HCK, HCST, HDGF, HEBP1, HINT1, HIP1R, HLA-A, HLA-B, HLA-DPB1, HLA-DRA, HLA-DRB1, HLA-DRB5, HMGA1, HMGB1, HMGCS1, HNRNPA1, HNRNPA2B1, HNRNPA3, HNRNPAB, HNRNPC, HNRNPD, HNRNPH1, HNRNPH3, HNRNPK, HNRNPL
HNRNPM, HNRNPR, HNRNPU, HPCAL1, HPGD, HPR, HPRT1, HRNR, HSP90AA1, HSP90AB1, HSP90B1, HSPA12A, HSPA1A, HSPA1B, HSPA2, HSPA4, HSPA5, HSPA8, HSPA9, HSPB1, HSPBP1, HSPD1, HSPE1, HSPG2, HTATIP2, HUWE1, HVCN1, HYCC1, HYOU1, ICAM1, ICAM3, IDH1, IER3IP1, IFITM2, IFITM3, IGF1R, IGSF8, ILF2, ILF3, ILK, IMPDH1, IMPDH2, INF2, IPO4, IPO5, IPO7, IQGAP1, IQGAP2, IQGAP3, ISG15
ISOC1, IST1, ITCH, ITGA1, ITGA2, ITGA3, ITGA4, ITGA5, ITGA6, ITGAL, ITGAM, ITGAV, ITGB1, ITGB2, ITGB4, ITGB5, ITIH4, ITPA, ITSN2, JCHAIN, JUP, KARS1, KCNAB2, KCTD12, KEAP1, KIF14, KIF20A, KIF20B, KIF21B, KIF23, KIF4A, KIF5B, KPNA2, KPNA4, KPNB1, KPRP, KRAS, KRT1, KRT10, KRT13, KRT14, KRT16, KRT18, KRT19, KRT2, KRT24, KRT3, KRT31, KRT33B, KRT35
KRT36, KRT5, KRT6B, KRT75, KRT76, KRT77, KRT8, KRT82, KRT85, KRT86, KRT9, KRTAP3-2, KRTAP3-3, L1CAM, LAD1, LAMP1, LAMP2, LAMTOR1, LAP3, LASP1, LBP, LCK, LCN2, LCP1, LDHA, LDHAL6B, LDHB, LGALS1, LGALS3, LGALS3BP, LGSN, LILRB1, LIMA1, LIMS1, LIN7C, LLGL1, LLGL2, LMNA, LMO7, LRATD2, LRP1, LRRC1, LRRC57, LRRC59, LRRN4, LSAMP, LSM6, LSR, LTA4H, LTF
LUC7L2, LYN, LYPLA1, LYPLA2, MACC1, MACF1, MAP4K4, MAPK1, MAPRE1, MARCKS, MARCKSL1, MARK2, MAT2A, MATR3, MCAM, MCEMP1, MCM3, MCM7, MCTS1, MDH1, MDH2, MDK, MEAK7, MELTF, METAP1, MFGE8, MGAM, MGP, MID1, MIF, MINK1, MISP, MITD1, MME, MMP9, MOB1A, MOB1B, MPHOSPH6, MPI, MPO, MPP7, MPRIP, MPST, MPZL1, MPZL2, MRC1, MSLN, MSN, MST1R, MTAP
MTHFD1, MTMR1, MTOR, MTPN, MTX2, MUC1, MUC16, MVB12A, MVP, MYADM, MYH10, MYH9, MYL12B, MYL6, MYL9, MYO10, MYO1A, MYO1B, MYO1C, MYO1D, MYO1F, MYO1G, MYO5C, MYO6, MYOF, NACA, NAGK, NAMPT, NAP1L1, NAP1L4, NAPA, NAPG, NAXE, NCKAP1, NCKAP1L, NCL, NCS1, NCSTN, NDEL1, NDRG1, NDRG3, NECTIN2, NGFR, NHERF1, NHERF2, NIBAN1, NIBAN2, NKD1, NME1, NME2
NOLC1, NOS3, NOTCH1, NOTCH2, NOTUM, NPEPPS, NPM1, NPTN, NQO1, NRAS, NRP1, NSFL1C, NT5C2, NT5E, NUDT21, NUDT5, NUMB, NUTF2, NXN, OLA1, ORM1, ORM2, OSTF1, OTUB1, OXR1, P4HB, PA2G4, PABPC1, PACSIN2, PACSIN3, PAFAH1B1, PAFAH1B2, PAFAH1B3, PAG1, PAICS, PAK3, PAK4, PALD1, PALS1, PALS2, PANX1, PARK7, PARP1, PARVA, PARVG, PATJ, PBDC1, PCBD1, PCBP2, PCMT1
PCNA, PCYT2, PDCD10, PDCD6, PDCD6IP, PDIA3, PDIA4, PDIA6, PDLIM1, PDLIM4, PDLIM5, PDLIM7, PDXK, PEBP1, PECAM1, PEF1, PEPD, PFAS, PFDN4, PFDN5, PFKL, PFKP, PFN1, PGAM1, PGAM2, PGAM4, PGD, PGK1, PGLS, PGM1, PHB1, PHGDH, PHLDA3, PI4KA, PICALM, PIGR, PIP4K2A, PKM, PKN1, PKP2, PKP3, PKP4, PLAUR, PLCB3, PLCB4, PLCD3, PLEC, PLEK, PLIN3, PLK1
PLOD3, PLP2, PLS1, PLS3, PLSCR1, PLSCR3, PLXNA1, PLXNB1, PLXNB2, PLXNC1, PNP, PNPO, PODXL, POR, POTEE, PPA1, PPFIBP1, PPIA, PPIB, PPID, PPL, PPP1CA, PPP1CB, PPP1CC, PPP1R14B, PPP2CA, PPP2R1A, PRDX1, PRDX2, PRDX3, PRDX4, PRDX5, PRDX6, PRF1, PRG4, PRKAR2A, PRKCA, PRMT1, PRMT5, PROM1, PROM2, PROS1, PRPF19, PRPS2, PRSS1, PRSS3, PSAT1, PSMA1, PSMA2, PSMA3
PSMA4, PSMA5, PSMA6, PSMA7, PSMB1, PSMB2, PSMB3, PSMB4, PSMB5, PSMB6, PSMB8, PSMB9, PSMC4, PSMC6, PSMD1, PSMD11, PSMD2, PSMD3, PSMD7, PSME1, PSME2, PSMF1, PSPH, PTBP1, PTGES3, PTGFRN, PTGR1, PTK7, PTMS, PTP4A2, PTPA, PTPN6, PTPRA, PTPRC, PTPRCAP, PTPRE, PTPRF, PTPRJ, PTTG1IP, PUF60, PYCARD, PYGB, PYGL, PYGM, QARS1, QDPR, QSOX1, RAB10, RAB11A, RAB11B
RAB13, RAB14, RAB18, RAB1A, RAB1B, RAB20, RAB21, RAB22A, RAB24, RAB25, RAB27A, RAB27B, RAB2A, RAB31, RAB34, RAB35, RAB3D, RAB5A, RAB5B, RAB5C, RAB6A, RAB6B, RAB7A, RAB8A, RAB8B, RAC1, RAC2, RACGAP1, RACK1, RAD21, RAD23A, RAD23B, RAF1, RALA, RALB, RAN, RANBP1, RANGAP1, RAP1A, RAP1B, RAP2A, RAP2B, RAP2C, RARS1, RASA3, RBBP4, RBM3, RBM39, RBP1, RCC2
RCN1, RDX, RFTN1, RHEB, RHOA, RHOB, RHOC, RHOF, RHOG, RNH1, RNPEP, ROCK2, ROR2, RP2, RPL12, RPL13, RPL15, RPL18, RPL21, RPL22, RPL23, RPL27, RPL27A, RPL3, RPL30, RPL37A, RPL38, RPL4, RPL5, RPL6, RPL7, RPL7A, RPL9P8, RPLP0, RPLP1, RPLP2, RPN1, RPN2, RPRD1B, RPS10, RPS11, RPS12, RPS13, RPS16, RPS17, RPS18, RPS19, RPS2, RPS20, RPS23
RPS24, RPS25, RPS27A, RPS3, RPS3A, RPS4X, RPS5, RPS6, RPS7, RPS8, RPS9, RPSA, RRAS, RRAS2, RRM2, RSU1, RUVBL1, RUVBL2, S100A10, S100A11, S100A13, S100A14, S100A16, S100A4, S100A6, S100A8, S100A9, S100P, SAA1, SAA4, SARG, SARS1, SBF2, SCARB2, SCFD1, SCRIB, SCRN1, SDC1, SDCBP, SDCBP2, SDK1, SEC24C, SEC61A1, SELENBP1, SEPTIN11, SEPTIN2, SEPTIN6, SEPTIN7, SEPTIN9, SERPINA1
SERPINA3, SERPINB1, SERPINB6, SERPINB9, SERPINC1, SERPINE1, SERPINF1, SERPING1, SERPINH1, SET, SF3B1, SF3B3, SFN, SFPQ, SFTPA2, SFTPB, SGTA, SH2D1A, SH3BGRL, SH3BGRL2, SH3BP4, SHPK, SIGLEC9, SIT1, SKAP1, SLC12A2, SLC12A7, SLC16A1, SLC16A3, SLC1A1, SLC1A4, SLC1A5, SLC23A2, SLC25A5, SLC28A3, SLC29A1, SLC2A1, SLC2A3, SLC30A1, SLC34A2, SLC38A1, SLC38A2, SLC38A5, SLC39A10, SLC39A14, SLC3A2, SLC43A3, SLC44A1, SLC44A2, SLC4A1
SLC4A7, SLC5A6, SLC6A14, SLC7A5, SLC8A1, SLCO4C1, SLK, SMAD9, SMPDL3B, SNAP23, SND1, SNRPD1, SNRPD3, SNTB1, SNTB2, SNX2, SNX9, SOD1, SORBS1, SORT1, SPAST, SPCS3, SPN, SPTA1, SPTAN1, SPTB, SPTBN1, SRC, SRGAP2, SRI, SSB, SSR4, ST13, ST14, STAMBP, STATH, STIP1, STK10, STK24, STMN1, STOM, STON2, STRA6, STRAP, STX11, STX3, STX4, STXBP1, STXBP2, STXBP3
SUMO1, SUMO3, SUSD2, SYAP1, SYK, SYNCRIP, SYPL1, SYT1, TACSTD2, TAGLN2, TALDO1, TAOK1, TAOK3, TARDBP, TARS1, TBC1D10B, TBCA, TCP1, TF, TFRC, TGFBI, TGM1, TGM2, THY1, TINAGL1, TJP1, TJP2, TKFC, TKT, TLN1, TLN2, TLR2, TMA7, TMC4, TMC5, TMED10, TMED2, TMED9, TMEM30A, TMOD3, TNFAIP8, TNFRSF1B, TNIK, TNS3, TOLLIP, TOM1L2, TOMM34, TPBG, TPD52, TPD52L2
TPI1, TPM1, TPM3, TPM4, TPP2, TPRN, TPT1, TRIM15, TRIM25, TRIP11, TRNT1, TRPV2, TSG101, TSN, TSPAN1, TSPAN14, TSPAN4, TSPAN8, TTC7A, TTLL12, TTR, TTYH2, TUBA1B, TUBA4A, TUBB, TUBB1, TUBB4B, TWF1, TWF2, TXN, TXNDC17, TXNIP, TXNRD1, TYMP, TYROBP, UAP1, UBA1, UBA3, UBA6, UBB, UBE2D3, UBE2K, UBE2L3, UBE2M, UBE2N, UBE2V1, UBL3, UBR4, UBTD1, UCHL3
UEVLD, UFM1, UGDH, UGP2, UMPS, UPF1, UPK1B, UPK3B, UQCRC2, USP14, USP5, VAMP3, VAMP8, VARS1, VASP, VAT1, VCL, VCP, VDAC1, VGF, VIL1, VIM, VPS28, VPS35, VPS37B, VPS4A, VPS4B, VSIG4, VTA1, VTN, WARS1, WASF1, WDR1, WDR77, XPO1, XRCC5, XRCC6, YBX1, YES1, YKT6, YWHAB, YWHAE, YWHAG, YWHAH, YWHAQ, YWHAZ, ZAP70, ZC3H15, ZC3HAV1, ZDHHC5
ZNF419, ZYX